Category: Megakaryocytes
Organism: Homo sapiens
Source: PanglaoDB, cell type

Members (48):
- ACHE, ALOX12, CD9, CIB1, CXCR1, CXCR2, CXCR4, EPOR, F13A1, FLI1, GATA1, GATA2, GP1BA, GP5, GP9, IL21R, IL2RA, IL6, ITGA2B, ITGB3, KIF5B, LAT, LRP1, MAFG, MATK, MPL, MRTFB, NFATC1, PDE6B, PECAM1, PF4, PLEK, PLK3, PPARG, PROX1, RGS18, S100A8, S100A9, SELP, SLAMF1, SPON2, SYP, TGFB1, TLR9, TREML1, TSPAN9, VEGFA, VWF